NsrR regulon
Shewanella sp MR-7, RegPrecise 3

Biological process: Nitrosative stress response
Effector: Nitric oxide
Regulator family: Rrf2
Regulator locus tag: Shewmr7_0039
Regulog: NsrR - Shewanellaceae
Regulator type: Transcription factor
Regulation mode: repressor
Size: 5 genes in 4 operons
Method: comparative genomics reconstruction; positions are relative to the first gene's start codon

Regulated operons:
Operon hmp
  Sites: TGATCCAAATCAAATGAATCT at -67 (score 4.4); ACATTCATAAATAATGCATGT at -33 (score 5.8)
  hmp (Shewmr7_3077): Flavohemoprotein (Hemoglobin-like protein) (Flavohemoglobin) (Nitric oxide dioxygenase) (EC 1.14.12.17)
Operon nnrS
  Site: ACATTCATTTTATTTGCAGCT at -58 (score 5.4)
  nnrS (Shewmr7_2495): NnrS protein involved in response to NO
Operon dnrN
  Site: AGCTGCAAATATTATGCATGT at -49 (score 5.6)
  dnrN (Shewmr7_3627): Nitric oxide-dependent regulator DnrN or NorA
Operon hcp-hcr
  Site: ACATGCAAAAATAAAGCATGA at -42 (score 5.4)
  hcp (Shewmr7_2914): Hydroxylamine reductase (EC 1.7.-.-)
  hcr (Shewmr7_2913): NADH oxidoreductase hcr (EC 1.-.-.-)
